Serine/threonine-protein kinase 17B (gene STK17B, UniProt O94768, HMDBP01517, locus 2q32.3); also called DAP kinase-related apoptosis-inducing protein kinase 2

Organism: Homo sapiens
Type: enzyme
EC: 2.7.11.1
Location: Nucleus
General function: Involved in protein kinase activity
Specific function: Acts as a positive regulator of apoptosis
Domains: Pkinase (PF00069)

Associated metabolites
Adenosine triphosphate; ADP

Gene Ontology
Function: protein serine/threonine kinase activity; protein kinase activity; catalytic activity; binding; transferase activity; transferase activity, transferring phosphorus-containing groups; kinase activity; atp binding; adenyl ribonucleotide binding; nucleoside binding; purine nucleoside binding; adenyl nucleotide binding
Process: protein amino acid phosphorylation; phosphorylation; phosphate metabolic process; phosphorus metabolic process; cellular metabolic process; metabolic process

References
PMID 15489334, PMID 19690332, PMID 19369195, PMID 17344846, PMID 9786912